Automatic matches of the figure's words to Homo sapiens gene names (unchecked): AA2, YY2, TSC2

Caption: Figure 1. Control of growth and metabolic pathways by AMPK. Phosphorylation and activation of AMPK on α-Thr172 is regulated by the upstream kinases LKB1 and CaMKK. In turn, AMPK directly phosphorylates multiple downstream targets to balance cell growth with energy supply. Substrates that regulate proliferation and metabolism and are well-established to be phosphorylated directly by AMPK are shown. Abbreviations: LKB1, liver-kinase B1; CaMKK, calmodulin-dependent protein kinase kinase; AMPK, AMP-activated protein kinase; TSC2, tuberous sclerosis protein 2; HMGCoA, 3-hydroxy-3-methyl-glutaryl-CoA reductase; ACC1/2, acetyl CoA carboxylase 1/2; FOXO3, forkhead box O3; PGC1α, proliferator-activated receptor gamma coactivator 1-α; SREBP-1c, sterol regulatory element-binding protein-1c; and H2B, histone H2B.
Paper: AMP-activated protein kinase (AMPK) beyond metabolism. Toran Sanli, et al. Cancer Biol Ther. 2014 Feb 1;15(2):156-169. PMC3928130, F1
Pathway figure: AMP-activated protein kinase (AMPK) beyond metabolism
